Icam5 (MGI:MGI:109430)
Organism: Mus musculus
Type: Gene Ontology causal activity model

Annotated activities:
- Icam5 acts causally upstream of or within phagocytosis [PMID 15452145]
- Icam5 has protein binding; input Psen1 [PMID 11719200]
- Icam5 has protein binding; input Psen2 [PMID 11719200]
Other statements:
- Icam5 (located in plasma membrane) [PMID 11719200]